Class: catalytic receptor

Ligands:
Endogenous: Müllerian inhibiting substance [AMH] (agonist; human)

Rank order of potency: Smad1, Smad5, Smad8 (Human)

Target: Anti-Müllerian hormone receptors
Family: RSTK functional heteromers
Subunits: activin A receptor type 1|bone morphogenetic protein receptor type IA|bone morphogenetic protein receptor type IB|anti-Mullerian hormone receptor type 2